MNXR163567: [SoxY protein]-S-disulfanyl-L-cysteine:cytochrome-c oxidoreductase

Reaction: an S-sulfosulfanyl-L-cysteine residue + 7 H(+) + 6 Ferrocytochrome c = 6 Ferricytochrome c + an S-disulfanyl-L-cysteine residue + 3 H2O
Mass and charge balanced.
Compounds:
- an S-sulfosulfanyl-L-cysteine residue (MNXM147963; chebi:139321), C3H4NO4S3*2, charge -1, SMILES [*]N[C@@H](CSSS(=O)(=O)[O-])C([*])=O
- H(+) (MNXM1; mnx:PROTON), H, charge 1, SMILES [H+]
- Ferrocytochrome c (MNXM731957; keggC:C00126), C42H44FeN8O8S2*4, charge 0, SMILES [*]NC(=O)[C@H](CSC(C)C1=C(C)/C2=C/C3=C(C(C)SC[C@H](NC([*])=O)C(=O)N[*])C(C)=C4/C=C5\N=C(/C=C6C(/CCC(=O)O)=C(C)/C(=C/C1=N2)N/6[Fe]N43)C(CCC(=O)O)=C5C)NC([*])=O
- Ferricytochrome c (MNXM731952; keggC:C00125), C42H44FeN8O8S2*4, charge 1, SMILES [*]NC(=O)[C@H](CSC(C)C1=C(C)/C2=C/C3=C(C(C)SC[C@H](NC([*])=O)C(=O)N[*])C(C)=C4/C=C5\N=C(/C=C6C(/CCC(=O)O)=C(C)/C(=C/C1=N2)N/6[Fe+]N43)C(CCC(=O)O)=C5C)NC([*])=O
- an S-disulfanyl-L-cysteine residue (MNXM742280; chebi:139319), C3H5NOS3*2, charge 0, SMILES [*]N[C@@H](CSSS)C([*])=O
- H2O (WATER; mnx:WATER), H2O, charge 0, SMILES [H]O[H]
EC numbers: 1.8.2.6 (S-disulfanyl-L-cysteine oxidoreductase)

The same reaction in each source database:
- KEGG R11971 ([SoxY protein]-S-disulfanyl-L-cysteine:cytochrome-c oxidoreductase): [SoxY protein]-S-disulfanyl-L-cysteine + 6 Ferricytochrome c + 3 H2O <=> [SoxY protein]-S-sulfosulfanyl-L-cysteine + 6 Ferrocytochrome c + 6 H+
